Regulon: Rv3066 regulon
Species: Mycobacterium tuberculosis H37Rv
Database: Abasy Atlas
Regulator gene: DeoR family transcriptional regulator

Repressed targets (1):
- mmr, multidrug resistance protein Mmr: weak evidence

Targets with no stated sign (12):
- Rv3142c, hypothetical protein: weak evidence
- Rv1158c, hypothetical protein: weak evidence
- Rv3277, transmembrane protein: weak evidence
- Rv1501, hypothetical protein: weak evidence
- moaC1, cyclic pyranopterin monophosphate synthase accessory protein: weak evidence
- Rv3143, response regulator: weak evidence
- Rv3520c, coenzyme F420-dependent oxidoreductase: weak evidence
- pimE, polyprenol-phosphate-mannose-dependent alpha-(1-2)-phosphatidylinositol pentamannoside mannosyltransferase: weak evidence
- Rv3521, hypothetical protein: weak evidence
- Rv1590, hypothetical protein: weak evidence
- secA2, protein translocase subunit SecA: weak evidence
- fadE26, acyl-CoA dehydrogenase FadE26: weak evidence
